# Liph, lipase, member H (Mus musculus)

Lipid-related gene in the LIPID MAPS Proteome Database (LMP006554). Gene ID 239759. UniProt Q8CIV3.

Synonyms: C130037N08Rik; D16Wsu119e; H06; Lpdlr; P3; PLA1B; lpd1; lpd2; mPA-PLA1
Alternate names: lipase member H; lipase H
Map Location: 16 B1 16 12.95 cM
EC Number: 3.1.1.-
Function: Hydrolyzes specifically phosphatidic acid (PA) to produce lysophosphatidic acid (LPA). {ECO:0000250}.
Similarity: Belongs to the AB hydrolase superfamily. Lipase family. {ECO:0000305}.
Subcellular Location: Secreted. Membrane {ECO:0000250}; Peripheral membrane protein {ECO:0000250}.
Tissue Specificity: Expressed in placenta and colon. Weakly expressed in small intestine. {ECO:0000269 PubMed:12213196}.
GO function: heparin binding (IEA); phospholipase activity (IEA)
GO process: lipid catabolic process (IEA)
GO component: extracellular region (ISO); extracellular space (IEA); plasma membrane (IEA)
Domains: Alpha/Beta hydrolase fold; Lipase, N-terminal; Lipoprotein_lipase_LIPH; Triacylglycerol lipase family